EC 2.7.1.40: pyruvate kinase (BRENDA) (part 13 of 17)
Reaction: ATP + pyruvate = ADP + phosphoenolpyruvate

Protein in Cicer arietinum: chickpea [Gupta 1989]
Natural substrates and products in Cicer arietinum: ADP + phosphoenolpyruvate -> ATP + pyruvate (probably involved in supplying additional carbon-skeletons for ammonium assimilation) [Gupta 1989]
Substrates and products in Cicer arietinum: ADP + phosphoenolpyruvate -> ATP + pyruvate (best nucleoside diphosphate substrate) [Gupta 1989]; GDP + phosphoenolpyruvate -> GTP + pyruvate (less effective than ADP) [Gupta 1989]; IDP + phosphoenolpyruvate -> ITP + pyruvate [Gupta 1989]; UDP + phosphoenolpyruvate -> UTP + pyruvate (less effective than ADP) [Gupta 1989]
Cofactors in Cicer arietinum: AMP (activation) [Gupta 1989]; CMP (activation) [Gupta 1989]; GDP (activation) [Gupta 1989]; GMP (activation) [Gupta 1989]; UDP (activation) [Gupta 1989]
Metals and ions in Cicer arietinum: divalent cation (requirement) [Gupta 1989]; divalent cation (requires both a divalent and a monovalent cation) [Gupta 1989]; monovalent cation (requirement) [Gupta 1989]; monovalent cation (requires both a divalent and a monovalent cation) [Gupta 1989]
Activators (+) in Cicer arietinum: alanine (activation) [Gupta 1989]; glutamine (activation) [Gupta 1989]; glycine (activation) [Gupta 1989]; methionine (activation) [Gupta 1989]
Inhibitors (-) in Cicer arietinum: ATP [Gupta 1989]; citrate [Gupta 1989]; fructose 1,6-diphosphate [Gupta 1989]; L-glutamate [Gupta 1989]; oxalate [Gupta 1989]; oxaloacetate [Gupta 1989]; UTP [Gupta 1989]
KM in Cicer arietinum: 0.049-0.1 mM for IDP (cosubstrate phosphoenolpyruvate) [Gupta 1989]; 0.16-0.17 mM for ADP [Gupta 1989]
Source tissue in Cicer arietinum: pod [Gupta 1989]
Molecular weight in Cicer arietinum: 200000 Da (gel filtration) [Gupta 1989]
pH optimum in Cicer arietinum: 6.8 [Gupta 1989]
Purification in Cicer arietinum: partial [Gupta 1989]

Protein in Bacillus licheniformis: A-5 [Tuominen 1975]; pyk (P51181) [Tanaka 1995]
Reaction and mechanism in Bacillus licheniformis: ATP + pyruvate = ADP + phosphoenolpyruvate (allosteric enzyme) [Tanaka 1995]
Natural substrates and products in Bacillus licheniformis: ADP + phosphoenolpyruvate -> ATP + pyruvate (allosteric enzyme) [Tuominen 1975]
Substrates and products in Bacillus licheniformis: ADP + phosphoenolpyruvate -> ATP + pyruvate (positive cooperativity for phosphoenolpyruvate) [Tuominen 1975]; ADP + phosphoenolpyruvate -> ATP + pyruvate [Tanaka 1995]
Metals and ions in Bacillus licheniformis: Mg2+ (requirement) [Tuominen 1975]; Mn2+ (requirement) [Tuominen 1975]; K-type allosteric properties only in the presence of Mg2+, not Mn2+ [Tuominen 1975]
Activators (+) in Bacillus licheniformis: the initial rate of catalysis is modulated by substrate activation by phosphoenolpyruvate and ADP, activation by AMP and inhibition by ATP, phosphate and carbamoyl phosphate [Tuominen 1975]; AMP [Tanaka 1995]; D-ribose 5-phosphate [Tanaka 1995]
Inhibitors (-) in Bacillus licheniformis: ATP (in the presence of Mg2+, not Mn2+, reversible by AMP) [Tuominen 1975]; Carbamoyl phosphate [Tuominen 1975]; phosphate [Tuominen 1975]; ATP [Tanaka 1995]
KM in Bacillus licheniformis: 0.2 mM for phosphoenolpyruvate (pH 7.1, 30°C, in the presence of Mg2+, 7fold lower in the presence of Mn2+) [Tuominen 1975]; 0.7 mM for ADP (in the presence of Mg2+, pH 7.1, 30°C) [Tuominen 1975]
Specific activity in Bacillus licheniformis: 210 µmol/min/mg (pH 7.1, 30°C) [Tuominen 1975]; 175 µmol/min/mg (30°C) [Tanaka 1995]
Source tissue in Bacillus licheniformis: cell culture (vegetative) [Tuominen 1975]
Subunits in Bacillus licheniformis: x * 61940, deduced from gene sequence [Tanaka 1995]
Molecular weight in Bacillus licheniformis: 61940 Da (x * 61940, deduced from gene sequence) [Tanaka 1995]; 220000 Da (gel filtration) [Tanaka 1995]
pH optimum in Bacillus licheniformis: 7-7.4 [Tuominen 1975]
Temperature optimum in Bacillus licheniformis: 30 °C (assay at) [Tuominen 1975]
Stability in Bacillus licheniformis: labile enzyme is stabilized in the active state throughout purification by avoiding extensive dilution to less than 40 mg protein/ml, and by inclusion of a stabilizing ligand mixture of phosphoenolpyruvate, phosphate and Mg2+ in supporting buffers if dilution is unavoidable [Tuominen 1975]; MgATP2-, NAD+, NADH, 50% glycerol or sucrose partially stabilizes [Tuominen 1975]
Storage in Bacillus licheniformis: -20°C, in potassium phosphate buffer, pH 7, MgCl2, phosphoenolpyruvate and glycerol, 5 months [Tuominen 1975]; 4°C, ammonium sulfate preparation, at least 5 months [Tuominen 1975]
Purification in Bacillus licheniformis: partial [Tuominen 1975]

Protein in Halobacterium salinarum: studied in [De Médicis 1982]
Reaction and mechanism in Halobacterium salinarum: ATP + pyruvate = ADP + phosphoenolpyruvate (allosteric enzyme: homotropic) [De Médicis 1982]
Substrates and products in Halobacterium salinarum: ADP + phosphoenolpyruvate -> ATP + pyruvate (positive cooperativity for phosphoenolpyruvate) [De Médicis 1982]; allosteric enzyme: homotropic [De Médicis 1982]
Cofactors in Halobacterium salinarum: AMP (allosteric effector) [De Médicis 1982]
Metals and ions in Halobacterium salinarum: K+ (requirement) [De Médicis 1982]; K+ (best activator at optimal conditions, in decreasing order of efficiency: K+, Rb+, Cs+, Na+, NH4+, Li+) [De Médicis 1982]; monovalent cation (in decreasing order of efficiency: K+, Rb+, Cs+, Na+, NH4+, Li+) [De Médicis 1982]; no activation by SCN- [De Médicis 1982]; Na+ (in decreasing order of efficiency: K+, Rb+, Cs+, Na+, NH4+, Li+) [De Médicis 1982]; NH4+ (in decreasing order of efficiency: K+, Rb+, Cs+, Na+, NH4+, Li+) [De Médicis 1982]
Activators (+) in Halobacterium salinarum: alanine (not) [De Médicis 1982]; D-ribose 5-phosphate (activation) [De Médicis 1982]; Monovalent anions (activation, in decreasing order of efficiency: Cl-, Br-, NO3-) [De Médicis 1982]
Inhibitors (-) in Halobacterium salinarum: 6-phosphogluconate [De Médicis 1982]; fructose 1,6-diphosphate [De Médicis 1982]; L-alanine (not) [De Médicis 1982]; phosphate [De Médicis 1982]
Source tissue in Halobacterium salinarum: cell culture [De Médicis 1982]
Subunits in Halobacterium salinarum: tetramer (4 * 73000, SDS-PAGE) [De Médicis 1982]
Molecular weight in Halobacterium salinarum: 73000 Da (4 * 73000, SDS-PAGE) [De Médicis 1982]; 300000 Da (gel filtration) [De Médicis 1982]
pH stability in Halobacterium salinarum: 6.5 (stable at) [De Médicis 1982]
Thermal stability in Halobacterium salinarum: cold-labile enzyme [De Médicis 1982]; 20 °C (most stable at) [De Médicis 1982]; 50 °C (45 min, 15% loss of activity) [De Médicis 1982]; 60 °C (t1/2: 10 min) [De Médicis 1982]
Stability in Halobacterium salinarum: highly unstable at less than 3 M sodium or potassium chloride, cannot be renatured [De Médicis 1982]; optimal stability at pH 6.5 and room temperature [De Médicis 1982]
Purification in Halobacterium salinarum: at room temperature, partial [De Médicis 1982]
Renaturation in Halobacterium salinarum: the enzyme cannot be renatured [De Médicis 1982]

Protein in Salmonella enterica subsp. enterica serovar Typhimurium: strain LT-2, highest activity in cells grown on glycolytic substrates, e.g. glucose, galactose, fructose or glycerol [Garcia-Olalla 1987]
Substrates and products in Salmonella enterica subsp. enterica serovar Typhimurium: ADP + phosphoenolpyruvate -> ATP + pyruvate (positive cooperativity for phosphoenolpyruvate) [Garcia-Olalla 1987]
Cofactors in Salmonella enterica subsp. enterica serovar Typhimurium: AMP (activation) [Garcia-Olalla 1987]
Metals and ions in Salmonella enterica subsp. enterica serovar Typhimurium: Mg2+ (requirement) [Garcia-Olalla 1987]; Mg2+ (positive cooperativity) [Garcia-Olalla 1987]; Mn2+ (requirement) [Garcia-Olalla 1987]
Activators (+) in Salmonella enterica subsp. enterica serovar Typhimurium: D-fructose 1,6-diphosphate (activation) [Garcia-Olalla 1987]; D-fructose 1,6-diphosphate (kinetics) [Garcia-Olalla 1987]
Inhibitors (-) in Salmonella enterica subsp. enterica serovar Typhimurium: ATP [Garcia-Olalla 1987]
KM in Salmonella enterica subsp. enterica serovar Typhimurium: 0.16-0.17 mM for ADP (isozyme II, 30°C, pH 6.8) [Garcia-Olalla 1987]; 0.2-0.35 mM for ADP (enzyme form I) [Garcia-Olalla 1987]; 0.2-0.35 mM for ADP (30°C, pH 6.8) [Garcia-Olalla 1987]
Source tissue in Salmonella enterica subsp. enterica serovar Typhimurium: cell culture [Garcia-Olalla 1987]
Subunits in Salmonella enterica subsp. enterica serovar Typhimurium: tetramer (4 * 54000, isozyme I, SDS-PAGE) [Garcia-Olalla 1987]; tetramer (4 * 47000, isozyme II, SDS-PAGE) [Garcia-Olalla 1987]
Molecular weight in Salmonella enterica subsp. enterica serovar Typhimurium: 47000 Da (4 * 47000, isozyme II, SDS-PAGE) [Garcia-Olalla 1987]; 54000 Da (4 * 54000, isozyme I, SDS-PAGE) [Garcia-Olalla 1987]; 190000 Da (isozyme PKII, gel filtration) [Garcia-Olalla 1987]; 220000 Da (isozyme PKII, gel filtration) [Garcia-Olalla 1987]
pH optimum in Salmonella enterica subsp. enterica serovar Typhimurium: 6.8 (more active in HEPES than in other buffers) [Garcia-Olalla 1987]
pH range in Salmonella enterica subsp. enterica serovar Typhimurium: 4-6.8 (increase of activity in this range, decline at higher pH-values) [Garcia-Olalla 1987]
Temperature optimum in Salmonella enterica subsp. enterica serovar Typhimurium: 30 °C (assay at) [Garcia-Olalla 1987]
pH stability in Salmonella enterica subsp. enterica serovar Typhimurium: 7-8 (at 25°C and 37°C, stable) [Garcia-Olalla 1987]
Thermal stability in Salmonella enterica subsp. enterica serovar Typhimurium: 25 °C (at pH 7-8, stable) [Garcia-Olalla 1987]; 37 °C (at pH 7-8, stable) [Garcia-Olalla 1987]; 55 °C (15 min, 12% loss of activity, isozyme I, inactivation of isozyme II) [Garcia-Olalla 1987]
Storage in Salmonella enterica subsp. enterica serovar Typhimurium: 4°C, in 50 mM Tris-HCl buffer, isozyme I up to 10 days, isozyme II 4 days [Garcia-Olalla 1987]; EDTA, 2-mercaptoethanol, dithiothreitol, glycerol and KCl stabilize, being more effective at refrigerated conditions than at room temperature [Garcia-Olalla 1987]; frozen, in 50 mM Tris-HCl buffer, isozyme I at least 9 months, isozyme II 4 months [Garcia-Olalla 1987]
Purification in Salmonella enterica subsp. enterica serovar Typhimurium: 2 isoforms, I and II [Garcia-Olalla 1987]

Protein in Brassica juncea: studied in [Mandal 2011]
Natural substrates and products in Brassica juncea: ATP + pyruvate <=> ADP + phosphoenolpyruvate [Mandal 2011]
Cofactors in Brassica juncea: ATP [Mandal 2011]
Metals and ions in Brassica juncea: Mg2+ (required) [Mandal 2011]
Inhibitors (-) in Brassica juncea: 3-phosphoglycerate (8% inhibition at 5 mM) [Mandal 2011]; AMP (11% inhibition at 5 mM) [Mandal 2011]; ATP (48% inhibition at 5 mM, significant allosteric effector of the partially purified enzyme) [Mandal 2011]; citrate (60% inhibition at 5 mM, significant allosteric effector of the partially purified enzyme) [Mandal 2011]; isocitrate (30% inhibition at 5 mM) [Mandal 2011]; poor inhibition of glucose 1-phosphate and fumaric acid at 5 mM [Mandal 2011]
IC50 in Brassica juncea: 3.64 mM for citrate (pH 7.0, 25°C) [Mandal 2011]; 5 mM for ATP (pH 7.0, 25°C) [Mandal 2011]
KM in Brassica juncea: kinetics, in presence of saturated substrate concentration, the enzyme exhibits hyperbolic kinetics for both ADP and PEP [Mandal 2011]; 0.0965 mM for ADP (pH 7.0, 25°C) [Mandal 2011]; 0.1785 mM for phosphoenolpyruvate (pH 7.0, 25°C) [Mandal 2011]
Specific activity in Brassica juncea: 690.7 µmol/min/mg (partially purified cytosolic isozyme, pH 7.0, 25°C) [Mandal 2011]
Function in Brassica juncea: metabolism (pyruvate kinase is a crucial regulatory enzyme involved in glycolysis) [Mandal 2011]
Localisation in Brassica juncea: chloroplast (plastidial isozyme) [Mandal 2011]; cytoplasm (cytosolic isozyme) [Mandal 2011]
Source tissue in Brassica juncea: flower [Mandal 2011]; leaf [Mandal 2011]; seed (expression profiling of cytosolic pyruvate kinase enzyme during seed development, enzyme activity is highest during middle stage, overview) [Mandal 2011]; seedling (highest activity) [Mandal 2011]
pH optimum in Brassica juncea: 7 (narrow optimum, cytosolic isozyme) [Mandal 2011]; 8 (plastidial isozyme) [Mandal 2011]
Temperature optimum in Brassica juncea: 25 °C (assay at) [Mandal 2011]
Thermal stability in Brassica juncea: 60 °C (3 min, pH 7.0, plastidial isoform, inactivation) [Mandal 2011]
Cloning in Brassica juncea: expression profiling by RT-PCR techniques [Mandal 2011]
Purification in Brassica juncea: native cytosolic isozyme 12.3fold from seeds by anion exchange and hydroxyapatite chromatography, inactivation of plastidial isoform by heating the enzyme extract at 60°C for 3 min [Mandal 2011]
Names used in Brassica juncea: PYK [Mandal 2011]

Protein in Felis catus: studied in [Muirhead 1987, Stammers 1977]; Abyssinian cat and Somali cat breeds [Barrs 2009]; Abyssinian and Somali cat breeds [Kohn 2008]
Reaction and mechanism in Felis catus: ATP + pyruvate = ADP + phosphoenolpyruvate (catalyzes the addition of a proton and the loss of a phosphoryl group which is transferred to ADP) [Stammers 1977]
Natural substrates and products in Felis catus: ADP + phosphoenolpyruvate -> ATP + pyruvate [Kohn 2008]
Substrates and products in Felis catus: ADP + phosphoenolpyruvate => ATP + pyruvate (best nucleoside diphosphate substrate) [Muirhead 1987]; CDP + phosphoenolpyruvate -> CTP + pyruvate (less effective than ADP) [Muirhead 1987]; GDP + phosphoenolpyruvate -> GTP + pyruvate (less effective than ADP) [Muirhead 1987]; UDP + phosphoenolpyruvate -> UTP + pyruvate (less effective than ADP) [Muirhead 1987]; ADP + phosphoenolpyruvate => ATP + pyruvate (catalyzes the addition of a proton and the loss of a phosphoryl group which is transferred to ADP) [Stammers 1977]; ADP + phosphoenolpyruvate -> ATP + pyruvate [Barrs 2009]
Cofactors in Felis catus: ADP [Barrs 2009, Kohn 2008]
Metals and ions in Felis catus: K+ (requirement) [Muirhead 1987]; K+ (1 cation per active site) [Muirhead 1987]; Mg2+ (requirement) [Muirhead 1987]; Mg2+ (2 cations per active site) [Muirhead 1987]; Mg2+ (pH-dependent) [Muirhead 1987]; divalent cation (requirement) [Stammers 1977]; divalent cation (requires both a divalent and a monovalent cation) [Stammers 1977]; monovalent cation (requirement) [Stammers 1977]; monovalent cation (requires both a divalent and a monovalent cation) [Stammers 1977]
Source tissue in Felis catus: erythrocyte [Barrs 2009]
Subunits in Felis catus: tetramer [Stammers 1977]
Molecular weight in Felis catus: 3-dimensional structure of cat M-type isozyme [Stammers 1977]
Crystal structure in Felis catus: M1-isozyme, structure [Muirhead 1987]; skeletal muscle [Muirhead 1987, Stammers 1977]; 3-dimensional structure of M-type isozyme [Stammers 1977]

Protein in Archaeoglobus fulgidus: studied in [Johnsen 2003, Labes 2001]
Natural substrates and products in Archaeoglobus fulgidus: ADP + phosphoenolpyruvate -> ATP + pyruvate (the enzyme is involved in the modified Embden-Meyerhof pathway) [Labes 2001]
Substrates and products in Archaeoglobus fulgidus: ADP + phosphoenolpyruvate -> ATP + pyruvate [Labes 2001]
Metals and ions in Archaeoglobus fulgidus: Ca2+ (divalent cation required, at 1 mM Ca2+ activation results in 7% of the activity with Mg2+) [Johnsen 2003]; Cu2+ (divalent cation required, at 1 mM Cu2+ activation results in 86% of the activity with Mg2+) [Johnsen 2003]; Mg2+ (divalent cation required, at 1 mM highest activity with Mg2+) [Johnsen 2003]; Mn2+ (divalent cation required, at 1 mM Mn2+ activation results in 63% of the activity with Mg2+) [Johnsen 2003]; Ni2+ (divalent cation required, at 1 mM Ni2+ activation results in 2% of the activity with Mg2+) [Johnsen 2003]; Zn2+ (divalent cation required, at 1 mM Zn2+ activation results in 6.5% of the activity with Mg2+) [Johnsen 2003]
KM in Archaeoglobus fulgidus: 0.6 mM for ADP (50°C, pH not specified in the publication) [Labes 2001]; 3.3 mM for phosphoenolpyruvate (50°C, pH not specified in the publication) [Labes 2001]
Specific activity in Archaeoglobus fulgidus: 1000 µmol/min/mg (80°C) [Johnsen 2003]; 0.028 µmol/min/mg (50°C, pH not specified in the publication, enzyme from lactate-grown cells) [Labes 2001]; 0.13 µmol/min/mg (50°C, pH not specified in the publication, enzyme from starch-grown cells) [Labes 2001]
Function in Archaeoglobus fulgidus: physiological function (the enzyme is involved in the modified Embden-Meyerhof pathway) [Labes 2001]
Source tissue in Archaeoglobus fulgidus: culture condition:D-lactate-grown cell (specific activity is 5fold higher in starch-grown cells than in lactate-grown cells) [Labes 2001]; culture condition:starch-grown cell (specific activity is 5fold higher in starch-grown cells than in lactate-grown cells) [Labes 2001]
Subunits in Archaeoglobus fulgidus: tetramer (4 * 49000, SDS-PAGE) [Johnsen 2003]
Molecular weight in Archaeoglobus fulgidus: 49000 Da (4 * 49000, SDS-PAGE) [Johnsen 2003]; 203000 Da (gel filtration) [Johnsen 2003]
pH optimum in Archaeoglobus fulgidus: 6.6 [Johnsen 2003]
pH range in Archaeoglobus fulgidus: 5.5-7.5 (about 50% of maximal activity at pH 5.5 and pH 7.5) [Johnsen 2003]
Temperature optimum in Archaeoglobus fulgidus: 85 °C [Johnsen 2003]; 50 °C (assay at) [Labes 2001]
Thermal stability in Archaeoglobus fulgidus: 70 °C (120 min, stable) [Johnsen 2003]; 90 °C (half-life: 20 min) [Johnsen 2003]; 100 °C (almost complete loss of activity after 7 min. Addition of 1 M (NH4)2SO4 effectively stabilizes the enzyme agianst heat inactivation, retaining about 50% residual activity after incubation at 120 min) [Johnsen 2003]

Protein in Musa cavendishii: banana [Turner 2000]
Reaction and mechanism in Musa cavendishii: ATP + pyruvate = ADP + phosphoenolpyruvate (model for allosteric regulation) [Turner 2000]
Substrates and products in Musa cavendishii: ADP + phosphoenolpyruvate -> ATP + pyruvate (ADP preferred substrate, UDP, IDP, GDP and CDP may also be used with lower effectivity) [Turner 2000]
Metals and ions in Musa cavendishii: K+ (requirement) [Turner 2000]; K+ (Km-value 0.91 mM, hyperbolic saturation kinetics) [Turner 2000]; Mg2+ (Km-value 0.27 mM, hyperbolic saturation kinetics) [Turner 2000]; Mg2+ (fulfills absolute requirement for divalent cation) [Turner 2000]; absolute requirement for a bivalent and a monovalent cation with Mg2+ and K+ fulfilling this [Turner 2000]
Inhibitors (-) in Musa cavendishii: L-glutamate [Turner 2000]; MgATP2- [Turner 2000]
Ki in Musa cavendishii: 3.7 mM for L-glutamate (cosubstrate MgADP-, pH 7.5, 25°C) [Turner 2000]; 3.9 mM for MgATP2- (cosubstrate MgADP-, pH 6.9, 25°C) [Turner 2000]; 4 mM for MgATP2- (cosubstrate MgADP-, pH 7.5, 25°C) [Turner 2000]; 4.4 mM for L-glutamate (cosubstrate phosphoenolpyruvate, pH 7.5, 25°C) [Turner 2000]; 9.6 mM for MgATP2- (cosubstrate phosphoenolpyruvate, pH 6.9, 25°C) [Turner 2000]; 10 mM for MgATP2- (cosubstrate phosphoenolpyruvate, pH 7.5, 25°C) [Turner 2000]; 13.6 mM for L-glutamate (cosubstrate phosphoenolpyruvate, pH 6.9, 25°C) [Turner 2000]; 19.2 mM for L-glutamate (cosubstrate MgADP-, pH 6.9, 25°C) [Turner 2000]
KM in Musa cavendishii: 0.098 mM for phosphoenolpyruvate (hyperbolic saturation kinetics, pH 6.9, 25°C) [Turner 2000]; 0.12 mM for ADP (hyperbolic saturation kinetics, pH 6.9, 25°C) [Turner 2000]
Specific activity in Musa cavendishii: 59 µmol/min/mg (pH 6.9, 25°C) [Turner 2000]
Source tissue in Musa cavendishii: fruit [Turner 2000]
Subunits in Musa cavendishii: tetramer (4 * 57000, SDS-PAGE) [Turner 2000]
Molecular weight in Musa cavendishii: 57000 Da (4 * 57000, SDS-PAGE) [Turner 2000]; 240000 Da (gel filtration) [Turner 2000]
pH optimum in Musa cavendishii: 6.9 [Turner 2000]

Protein in Trypanosoma brucei brucei: PYK1 (P30615) [Pinto Torres 2020]
Natural substrates and products in Trypanosoma brucei brucei: ADP + phosphoenolpyruvate -> ATP + pyruvate [Pinto Torres 2020]
Metals and ions in Trypanosoma brucei brucei: K+ (required) [Pinto Torres 2020]; Mg2+ (required) [Pinto Torres 2020]
Activators (+) in Trypanosoma brucei brucei: fructose 1,6-bisphosphate (F16BP, lower activation) [Pinto Torres 2020]; fructose 2,6-bisphosphate (F26BP, a much more potent allosteric activator of trypanosomatid PYKs compared to fructose 1,6-bisphosphate, F16BP) [Pinto Torres 2020]
KM in Trypanosoma brucei brucei: 0.39 mM for phosphoenolpyruvate (recombinant enzyme, pH 7.2, 25°C, in presence of fructose 1,6-bisphosphate) [Pinto Torres 2020]; 0.49 mM for phosphoenolpyruvate (recombinant enzyme, pH 7.2, 25°C, in presence of fructose 2,6-bisphosphate) [Pinto Torres 2020]; 1.88 mM for phosphoenolpyruvate (recombinant enzyme, pH 7.2, 25°C) [Pinto Torres 2020]
kcat in Trypanosoma brucei brucei: 104.33 s-1 for phosphoenolpyruvate (recombinant enzyme, pH 7.2, 25°C) [Pinto Torres 2020]; 152 s-1 for phosphoenolpyruvate (recombinant enzyme, pH 7.2, 25°C, in presence of fructose 2,6-bisphosphate) [Pinto Torres 2020]; 185 s-1 for phosphoenolpyruvate (recombinant enzyme, pH 7.2, 25°C, in presence of fructose 1,6-bisphosphate) [Pinto Torres 2020]
kcat/KM in Trypanosoma brucei brucei: 55.5 mM-1 s-1 for phosphoenolpyruvate (recombinant enzyme, pH 7.2, 25°C) [Pinto Torres 2020]; 310.2 mM-1 s-1 for phosphoenolpyruvate (recombinant enzyme, pH 7.2, 25°C, in presence of fructose 2,6-bisphosphate) [Pinto Torres 2020]; 474.36 mM-1 s-1 for phosphoenolpyruvate (recombinant enzyme, pH 7.2, 25°C, in presence of fructose 1,6-bisphosphate) [Pinto Torres 2020]
Function in Trypanosoma brucei brucei: analysis of structure-function relationships of pyruvate kinases (PYKs) from trypanosomatids (Trypanosoma and Leishmania), especially of TcoPYK (Uniprot ID G0UYF4) and TbrPYK (Uniprot ID P30615), overview. Substrate binding causes several structural rearrangements across the entire PYK tetramer that involve (i) AC-core rotation of 6-8° (with residues 430-434 as a pivot point), (ii) closing of the lid domain (rotation of 30-40°), (iii) stabilization of the AA' dimer interfaces, and (iv) flipping of the Arg311 side chain as part of remodeling the catalytic pocket for substrate accommodation [Pinto Torres 2020]; physiological function (allosteric regulation of trypanosomatid PYKs, overview) [Pinto Torres 2020]
pH optimum in Trypanosoma brucei brucei: 7.2 (assay at) [Pinto Torres 2020]
Temperature optimum in Trypanosoma brucei brucei: 25 °C (assay at) [Pinto Torres 2020]
Crystal structure in Trypanosoma brucei brucei: structure analysis of TbrPYK tetramer complexed with fructose 2,6-bisphosphate (PDB ID 4HYV) and comparison with the tetrameric structure of TcoPYK (PDB IDs 6SU1 and 6SU2) [Pinto Torres 2020]
Cloning in Trypanosoma brucei brucei: recombinant expression of His-tagged enzyme [Pinto Torres 2020]
Purification in Trypanosoma brucei brucei: recombinant His-tagged enzyme [Pinto Torres 2020]
Names used in Trypanosoma brucei brucei: Pyk1 [Pinto Torres 2020]; pyruvate kinase 1 [Pinto Torres 2020]; TbrPYK [Pinto Torres 2020]

Protein in Trypanosoma congolense: TCIL3000_10_12020 (G0UYF4) [Pinto Torres 2020]
Natural substrates and products in Trypanosoma congolense: ADP + phosphoenolpyruvate -> ATP + pyruvate [Pinto Torres 2020]
Metals and ions in Trypanosoma congolense: K+ (required) [Pinto Torres 2020]; Mg2+ (required) [Pinto Torres 2020]
Activators (+) in Trypanosoma congolense: fructose 1,6-bisphosphate (F16BP, lower activation) [Pinto Torres 2020]; fructose 2,6-bisphosphate (F26BP, a much more potent allosteric activator of trypanosomatid PYKs compared to fructose 1,6-bisphosphate, F16BP) [Pinto Torres 2020]
Inhibitors (-) in Trypanosoma congolense: citrate (citrate binds TcoPYK's active site, induces an R-state transition, and is a weak inhibitor of enzyme activity, 30% inhibition at 25 mM) [Pinto Torres 2020]
KM in Trypanosoma congolense: 0.33 mM for phosphoenolpyruvate (recombinant enzyme, pH 7.2, 25°C, in presence of fructose 1,6-bisphosphate) [Pinto Torres 2020]; 0.38 mM for phosphoenolpyruvate (recombinant enzyme, pH 7.2, 25°C, in presence of fructose 2,6-bisphosphate) [Pinto Torres 2020]; 0.65 mM for phosphoenolpyruvate (recombinant enzyme, pH 7.2, 25°C) [Pinto Torres 2020]
kcat in Trypanosoma congolense: 86.83 s-1 for phosphoenolpyruvate (recombinant enzyme, pH 7.2, 25°C) [Pinto Torres 2020]; 107.33 s-1 for phosphoenolpyruvate (recombinant enzyme, pH 7.2, 25°C, in presence of fructose 1,6-bisphosphate) [Pinto Torres 2020]; 111.5 s-1 for phosphoenolpyruvate (recombinant enzyme, pH 7.2, 25°C, in presence of fructose 2,6-bisphosphate) [Pinto Torres 2020]
kcat/KM in Trypanosoma congolense: 133.59 mM-1 s-1 for phosphoenolpyruvate (recombinant enzyme, pH 7.2, 25°C) [Pinto Torres 2020]; 293.42 mM-1 s-1 for phosphoenolpyruvate (recombinant enzyme, pH 7.2, 25°C, in presence of fructose 2,6-bisphosphate) [Pinto Torres 2020]; 325.25 mM-1 s-1 for phosphoenolpyruvate (recombinant enzyme, pH 7.2, 25°C, in presence of fructose 1,6-bisphosphate) [Pinto Torres 2020]
Function in Trypanosoma congolense: analysis of structure-function relationships of pyruvate kinases (PYKs) from trypanosomatids (Trypanosoma and Leishmania), especially of TcoPYK (Uniprot ID G0UYF4) and TbrPYK (Uniprot ID P30615), overview. Substrate binding causes several structural rearrangements across the entire PYK tetramer that involve (i) AC-core rotation of 6-8° (with residues 430-434 as a pivot point), (ii) closing of the lid domain (rotation of 30-40°), (iii) stabilization of the AA' dimer interfaces, and (iv) flipping of the Arg311 side chain as part of remodeling the catalytic pocket for substrate accommodation [Pinto Torres 2020]; physiological function (allosteric regulation of trypanosomatid PYKs, overview) [Pinto Torres 2020]
pH optimum in Trypanosoma congolense: 7.2 (assay at) [Pinto Torres 2020]
Temperature optimum in Trypanosoma congolense: 25 °C (assay at) [Pinto Torres 2020]
Crystal structure in Trypanosoma congolense: purified recombinant His-tagged enzyme free and in complex with fructose 1,6-bisphosphate, hanging drop vapor diffusion method, mixing of 0.002 ml of 4 mg/ml protein solution with 0.002 ml of reservoir solution containing 100 mM ammonium citrate dibasic, and 12.5% PEG 3350, and equilibration against 0.150 ml reservoir solution, 20°C, method optimization, X-ray diffraction structure deterination and analysis, molecular replacement using the structure of TbrPYK tetramer complexed with fructose 2,6-bisphosphate (PDB ID 4HYV) as a search model, modeling [Pinto Torres 2020]
Cloning in Trypanosoma congolense: recombinant expression of His-tagged enzyme [Pinto Torres 2020]
Purification in Trypanosoma congolense: recombinant His-tagged enzyme [Pinto Torres 2020]
Names used in Trypanosoma congolense: TCIL3000_10_12020 [Pinto Torres 2020]; TcoPYK [Pinto Torres 2020]

Protein in Zymomonas mobilis: studied in [Pawluk 1986]; strain ATCC 31821 [Gao 2008]
Substrates and products in Zymomonas mobilis: ADP + phosphoenolpyruvate -> ATP + pyruvate (no allosteric activation) [Pawluk 1986]; ADP + phosphoenolpyruvate -> ATP + pyruvate (100% activity with ADP) [Gao 2008]; dADP + phosphoenolpyruvate -> dATP + pyruvate (26% activity compared to ADP) [Gao 2008]; dCDP + phosphoenolpyruvate -> dCTP + pyruvate (2.9% activity compared to ADP) [Gao 2008]; dGDP + phosphoenolpyruvate -> dGTP + pyruvate (44% activity compared to ADP) [Gao 2008]; dTDP + phosphoenolpyruvate -> dTTP + pyruvate (4.8% activity compared to ADP) [Gao 2008]
Cofactors in Zymomonas mobilis: ADP [Gao 2008]
Metals and ions in Zymomonas mobilis: K+ (not) [Pawluk 1986]
Activators (+) in Zymomonas mobilis: D-fructose 1,6-diphosphate (not) [Pawluk 1986]; D-glucose 6-phosphate (not) [Pawluk 1986]; no activation by 6-phosphogluconate [Pawluk 1986]
KM in Zymomonas mobilis: 0.16-0.17 mM for ADP (pH 6.5, 25°C) [Pawluk 1986]
Specific activity in Zymomonas mobilis: 280 µmol/min/mg [Pawluk 1986]
Source tissue in Zymomonas mobilis: cell culture [Pawluk 1986]
Subunits in Zymomonas mobilis: dimer (2 * 57000, SDS-PAGE) [Pawluk 1986]
Molecular weight in Zymomonas mobilis: 57000 Da (2 * 57000, SDS-PAGE) [Pawluk 1986]; 115000 Da (gel filtration) [Pawluk 1986]; 51400 Da (calculated from amino acid sequence) [Gao 2008]
Temperature optimum in Zymomonas mobilis: 25 °C (assay at) [Pawluk 1986]
Cloning in Zymomonas mobilis: expressed in Escherichia coli BL21(DE3) cells [Gao 2008]
Purification in Zymomonas mobilis: affinity chromatography [Pawluk 1986]; Sephadex G-100 gel filtration [Gao 2008]

References:
[Pawluk 1986] Pawluk, A.; Scopes, R.K.; Griffiths-Smith, K. Isolation and properties of the glycolytic enzymes from Zymomonas mobilis. The five enzymes from glyceraldehyde-3-phosphate dehydrogenase through to pyruvate kinase (1986), Biochem. J., 238, 275-281.
[Gupta 1989] Gupta, V.K.; Singh, R. Properties of pyruvate kinase from immature pod wall of chickpea (1989), Plant Physiol. Biochem., 27, 703-711.
[Tuominen 1975] Tuominen, F.W.; Bernlohr, R.W. Pyruvate kinase of Bacillus licheniformis (1975), Methods Enzymol., 42C, 157-166.
[Muirhead 1987] Muirhead, H.; Clayden, D.A.; Cuffe, S.P.; Davies, C. Crystallographic studies on the structure and catalytic activity of pyruvate kinase from skeletal muscle (1987), Biochem. Soc. Trans., 15, 996-999.
[Stammers 1977] Stammers, d.H.; Levine, M.; Stuart, D.I.; Muirhead, H. Structure of cat muscle pyruvate kinase at 0.26 nm resolution (1977), Biochem. Soc. Trans., 5, 654-657.
[De Médicis 1982] De Médicis, E.; Laliberté, J.F.; Vass-Marengo, J. Purification and properties of pyruvate kinase from Halobacterium cutirubrum (1982), Biochim. Biophys. Acta, 708, 57-67.
[Garcia-Olalla 1987] Garcia-Olalla, C.; Garrido-Pertierra, A. Purification and kinetic properties of pyruvate kinase isoenzymes of Salmonella typhimurium (1987), Biochem. J., 241, 573-581.
[Turner 2000] Turner, W.L.; Plaxton, W.C. Purification and characterization of cytosolic pyruvate kinase from banana fruit (2000), Biochem. J., 352, 875-882.
[Tanaka 1995] Tanaka, K.; Sakai, H.; Ohta, T.; Matsuzawa, H. Molecular cloning of the genes for pyruvate kinase of two bacilli, Bacillus psychrophilus and Bacillus licheniformis, and comparison of the properties of the enzymes produced in Escherichia coli (1995), Biosci. Biotechnol. Biochem., 59, 1536-1542.
[Johnsen 2003] Johnsen, U.; Hansen, T.; Schoenheit, P. Comparative analysis of pyruvate kinases from the hyperthermophilic archaea Archaeoglobus fulgidus, Aeropyrum pernix, and Pyrobaculum aerophilum and the hyperthermophilic bacterium Thermotoga maritima. Unusual regulatory properties in hyperthermophilic archaea (2003), J. Biol. Chem., 278, 25417-25427.
[Barrs 2009] Barrs, V.R.; Giger, U.; Wilson, B.; Chan, C.T.; Lingard, A.E.; Tran, L.; Seng, A.; Canfield, P.J.; Beatty, J.A. Erythrocytic pyruvate kinase deficiency and AB blood types in Australian Abyssinian and Somali cats (2009), Aust. Vet. J., 87, 39-44.
[Gao 2008] Gao, S.; Bao, J.; Gu, X.; Xin, X.; Chen, C.; Ryu, D. Substrate promiscuity of pyruvate kinase on various deoxynucleoside diphosphates for synthesis of deoxynucleoside triphosphates (2008), Enzyme Microb. Technol., 43, 455-459.
[Kohn 2008] Kohn, B.; Fumi, C. Clinical course of pyruvate kinase deficiency in Abyssinian and Somali cats (2008), J. Feline Med. Surg., 10, 145-153.
[Labes 2001] Labes, A.; Schoenheit, P. Sugar utilization in the hyperthermophilic, sulfate-reducing archaeon Archaeoglobus fulgidus strain 7324: starch degradation to acetate and CO2 via a modified Embden-Meyerhof pathway and acetyl-CoA synthetase (ADP-forming) (2001), Arch. Microbiol., 176, 329-338.
[Mandal 2011] Mandal, S.; Bose, P.; Dawar, S.; Rajarani, A.; Santha, I. Kinetic and expression profiling of cytosolic pyruvate kinase enzyme during seed development of Indian mustard (Brassica juncea) (2011), J. Plant Biochem. Biotechnol., 20, 102-109.
[Pinto Torres 2020] Pinto Torres, J.E.; Yuan, M.; Goossens, J.; Versees, W.; Caljon, G.; Michels, P.A.; Walkinshaw, M.D.; Magez, S.; Sterckx, Y.G. Structural and kinetic characterization of Trypanosoma congolense pyruvate kinase (2020), Mol. Biochem. Parasitol., 236, 111263 .